Relations of Homo sapiens VDAC2 in Comparative Toxicogenomics Database, through Pathway Commons
Gene-to-gene relations here were derived automatically, often by joining two papers through a shared chemical. They need not mean that one gene acts on the other.

VDAC2 catalyses a step that precedes the step catalysed by IL1B [PMID 32546528].
VDAC2 changes the state of ATP5PF [PMID 15949477, 32546528]; BCL2 [PMID 17136320, 32546528]; BID [PMID 19464277, 23660334, 32546528]; CASP3 [PMID 19464277, 23660334, 26884717, 32546528]; IL2 [PMID 22429591, 32546528]; MMP2 [PMID 11929863, 17561096, 32546528]; PARP1 [PMID 24100277, 32546528]; PRNP [PMID 19697239, 32546528]; PTK2 [PMID 16124896, 17888894, 19464277, 22440610, 22710416, 23660334 and 2 more]; TP53 [PMID 17136320, 22886373, 32546528].
VDAC2 controls consumption of ethanol [PMID 32546528].
VDAC2 controls production of reactive oxygen species [PMID 32546528].
VDAC2 has its expression controlled by CYP2E1 [PMID 33017621]; FXN [PMID 33017621]; INS [PMID 28628672].
VDAC2 has its state changed by AKR1C3 [PMID 21910479, 29229420]; AKR7A2 [PMID 21910479, 29229420]; ALB [PMID 11961005, 29229420]; ALDH2 [PMID 20043646, 25263579]; ALOX5 [PMID 10698703, 29229420]; AOC3 [PMID 16081681, 29229420]; APP [PMID 12192006, 17964426, 20043646, 24276282, 29229420]; AQP7 [PMID 11972053, 32406909]; AQP9 [PMID 11972053, 19341753, 32406909]; AS3MT [PMID 28537708, 32406909]; ATP7A [PMID 29058724, 29229420]; BGN [PMID 20043646, 35234341]; CAT [PMID 7491977, 9825118, 11297530, 11641398, 18930813, 19231354 and 7 more]; CP [PMID 12572680, 20043646]; CSF2 [PMID 29229420, 37871686]; CTSL [PMID 23968587, 32406909]; CYP1A1 [PMID 25061110, 29229420]; CYP1A2 [PMID 25061110, 29229420]; CYP2C9 [PMID 25061110, 29229420]; CYP2D6 [PMID 25061110, 29229420]; CYP2E1 [PMID 25061110, 29229420]; CYP3A4 [PMID 25061110, 29229420]; CYP4A11 [PMID 25061110, 29229420]; DCXR [PMID 28595002, 29229420]; GPX1 [PMID 8824885, 29229420].
VDAC2 has its state changed by GSTO1 [PMID 16930657, 32406909]; HTN3 [PMID 18975018, 29229420]; IAPP [PMID 23793354, 29229420]; IFNG [PMID 24518246, 29229420]; IGF1 [PMID 22843358, 29229420]; IL13 [PMID 24518246, 29229420]; IL1B [PMID 10802230, 29229420]; INS [PMID 22031853, 29229420]; NQO1 [PMID 9343371, 15044633, 29229420]; OGA; OTUB1 [PMID 20043646, 35234341]; PNP [PMID 12928150, 19248796, 32406909]; POR [PMID 20561902, 21215309, 25061110, 27558805, 29058724, 29229420]; PRDX1 [PMID 29229420]; PRKCD [PMID 25523949, 29229420]; PRNP [PMID 17112476, 29229420]; SIRT6 [PMID 29229420, 36356655]; SLC45A4 [PMID 29058724, 29229420]; SLC7A11 [PMID 20043646, 35234341]; SLCO1B1 [PMID 16479312, 32406909]; SNCA [PMID 29229420]; SOD1 [PMID 8824885, 29229420]; SOD2 [PMID 10464329, 11297530, 12538496, 16162655, 16910777, 18930813 and 5 more]; TNF [PMID 7534305, 9374527, 10802230, 12723939, 19608869, 20978231 and 1 more]; VEGFA [PMID 29229420, 31162603].
VDAC2 is affected by (-)-epigallocatechin 3-gallate [PMID 22079256]; 3-isobutyl-1-methyl-7H-xanthine [PMID 28628672]; 4,4'-diisothiocyano-trans-stilbene-2,2'-disulfonic acid [PMID 29229420]; 4,4'-sulfonyldiphenol [PMID 31601247, 34186270]; 4-hydroxynon-2-enal; Arsenic Trioxide [PMID 20458559]; Bisphenol B [PMID 34186270]; CD437 [PMID 12958071]; FR900359 [PMID 37730182]; N(alpha)-methyl-L-tryptophan [PMID 31054353]; N-acetyl-L-cysteine [PMID 29229420]; N-methyl-4-phenylpyridinium [PMID 24675778]; T-2 toxin [PMID 34581912]; Vanadium [PMID 19000753]; all-trans-retinoic acid [PMID 16604517, 33167477]; arsenite(3-) [PMID 32406909]; atrazine [PMID 22378314]; bisphenol A [PMID 24909818, 28273538, 28628672, 37567409]; bisphenol F [PMID 28628672, 34186270]; cadmium atom [PMID 33040242]; deguelin [PMID 33512557]; desferrioxamine B [PMID 19515424]; dexamethasone [PMID 28628672]; diallyl trisulfide [PMID 16344271]; disodium selenite [PMID 18175754].
VDAC2 is affected by dopamine [PMID 24675778]; enzyme inhibitor [PMID 23301498]; erastin [PMID 17568748]; ferric ammonium citrate [PMID 19515424]; fulvestrant [PMID 31601247]; hydrogen peroxide [PMID 29229420]; indometacin [PMID 28628672]; ivermectin [PMID 32959892]; phenobarbital [PMID 19159669]; picoxystrobin [PMID 33512557]; potassium chromate [PMID 22079256]; quercetin [PMID 14750173]; ribonucleotide; rotenone [PMID 33512557]; tert-butyl hydroperoxide [PMID 15336504]; uranium atom [PMID 15672453].
VDAC2 is in a complex with G3BP1.